Target: VAMP3
Organism: Homo sapiens
Identifier: Q15836
Protein name: Vesicle-associated membrane protein 3

Regulation collected from pathway and interaction resources:
- POPDC1 (Popeye domain-containing protein 1) activates VAMP3 [SIGNOR; PMID 20057356]
- RNF167 (E3 ubiquitin-protein ligase RNF167) inhibits VAMP3 [SIGNOR; PMID 23353890]
- Signalling regulators without a cited paper, each activates VAMP3: STK16 [Wang]
- ETS1 (Protein C-ets-1) regulates transcription of VAMP3 [HOCOMOCO, PAZAR, DoRothEA confidence C; PMID 20019798]
- SMARCA4 (SWI/SNF-related matrix-associated actin-dependent regulator of chromatin subfamily A member 4) regulates transcription of VAMP3 [PAZAR; PMID 19505939]
- Ubiquitination at Lys66 by RNF167 [SIGNOR; PMID 23353890]
- Ubiquitination at Lys68 by RNF167 [SIGNOR; PMID 23353890]
- Ubiquitination at Lys77 by RNF167 [SIGNOR; PMID 23353890]
- Binding partners, no direction known: DDB1 [HPRD, SPIKE; PMID 16169070]; NELFE [HPRD, SPIKE; PMID 16169070]; SNAP23 [HINT, HPRD, IntAct, SPIKE; PMID 24373201, 26359495, 35271311, 12828989, 16189514]; SNAP29 [HINT, HuRI, IntAct; PMID 33961781, 35271311, 32296183]; STX2 [HINT, HuRI, Lit-BM-17; PMID 12828989, 24373201]; STX3 [HINT, HPRD, Lit-BM-17; PMID 12828989, 33961781, 9614185, 9701566, 26186194, 26553929]; STX4 [HINT, HPRD, HuRI, IntAct, Lit-BM-17, SPIKE; PMID 12130530, 12828989, 35271311, 10820264, 16189514, 25416956, 32296183]

Intercellular roles and location: intracellular, transmembrane